Dync2h1 (MGI:MGI:107736)
GO-CAM causal activity model. Organism: Mus musculus.

Annotated activities:
- Dync2h1 acts causally upstream of or within dorsal/ventral pattern formation (occurs in forebrain) [mutant phenotype: PMID 16229832]
- Dync2h1 acts causally upstream of or within intraciliary retrograde transport (occurs in fibroblast) [mutant phenotype: PMID 18488998]
- Dync2h1 acts causally upstream of or within protein processing (occurs in embryo) [mutant phenotype: PMID 16229832]
- Dync2h1 acts causally upstream of or within spinal cord motor neuron differentiation (occurs in neural tube; results in acquisition of features of motor neuron) [genetic interaction: PMID 21552265]
- Dync2h1 acts causally upstream of or within protein localization to cilium (occurs in ciliated cell; occurs in node; primary input Smo) [mutant phenotype: PMID 16229832]
- Dync2h1 acts causally upstream of or within neuron differentiation (occurs in neural tube; results in acquisition of features of interneuron) [mutant phenotype: PMID 21552265]
- Dync2h1 acts causally upstream of or within non-motile cilium assembly (occurs in neural tube) [mutant phenotype: PMID 22689656]
- Dync2h1 acts causally upstream of or within determination of left/right symmetry [mutant phenotype: PMID 16061793]
- Dync2h1 acts causally upstream of or within kidney development [mutant phenotype: PMID 27002738]
- Dync2h1 acts causally upstream of or within cilium assembly (occurs in neurectodermal cell; occurs in forebrain) [mutant phenotype: PMID 16229832]
- Dync2h1 acts causally upstream of or within dorsal/ventral pattern formation (occurs in neural tube) [genetic interaction: PMID 21552265]
- Dync2h1 acts causally upstream of or within neuron differentiation (occurs in neural tube; results in acquisition of features of motor neuron) [mutant phenotype: PMID 21552265]
- Dync2h1 acts causally upstream of or within cilium assembly (occurs in mesenchymal stem cell; occurs in hindlimb bud mesenchyme) [mutant phenotype: PMID 16229832]
- Dync2h1 acts causally upstream of or within positive regulation of smoothened signaling pathway (occurs in fibroblast) [mutant phenotype: PMID 18488998]
- Dync2h1 acts causally upstream of or within dorsal/ventral pattern formation (occurs in future spinal cord) [mutant phenotype: PMID 15755804, PMID 16229832]
- Dync2h1 acts causally upstream of or within cilium assembly (occurs in node; occurs in ciliated cell) [mutant phenotype: PMID 16061793]
- Dync2h1 acts causally upstream of or within coronary vasculature development [mutant phenotype: PMID 25807483]
- Dync2h1 acts causally upstream of or within heart development [mutant phenotype: PMID 25807483]
- Dync2h1 acts causally upstream of or within cilium assembly (occurs in mesenchymal stem cell; occurs in forelimb bud mesenchyme) [mutant phenotype: PMID 16229832]
- Dync2h1 acts causally upstream of or within embryonic limb morphogenesis [mutant phenotype: PMID 16229832]
- Dync2h1 acts causally upstream of or within forebrain development (results in development of forebrain) [mutant phenotype: PMID 16229832]
Other statements:
- Dync2h1 (part of cytoplasmic dynein complex) [match to sequence model: PMID 9373155]